a 5'-end adenosine-5'-diphospho-5'-ribonucleotide-RNA (cpd42802) in ModelSEED biochemistry

Formed in:
- ATP + H+ + a 5'-end ribonucleotide-RNA <=> PPi + a 5'-end adenosine-5'-diphospho-5'-ribonucleotide-RNA (rxn54305)
Consumed in:
- NTP + a 5'-end adenosine-5'-diphospho-5'-ribonucleotide-RNA <=> AMP + H+ + a 5'-end NTP-ribonucleotide-RNA (rxn54306)